TMCC1-DT (Homo sapiens): relations recorded in Comparative Toxicogenomics Database

TMCC1-DT is affected by N,N-diethyl-m-toluamide [PMID 28991164]; cisplatin [PMID 27392435]; fipronil [PMID 28991164]; propofol [PMID 35238236]; sodium arsenite [PMID 34032870].